3'-azido-3'-deoxythymidine 5'-diphosphate
Homo sapiens, Comparative Toxicogenomics Database, MeSH C064181

Interactions in context:
- DTYMK protein affects the chemical synthesis of 3'-azido-3'-deoxythymidine 5'-diphosphate (PMID 28683400)
